Complex: ArPIKfyve-Sac3-Sph1 complex
Species: Homo sapiens
Database: CORUM
Functions: protein stabilization
Cell line: HEK-293 cells
Purification: coimmunoprecipitation; fluorescence microscopy
Reference: PMID 26405034

Subunits (3):
- FIG4 (FIG4 phosphoinositide 5-phosphatase): Polyphosphoinositide phosphatase
- PIKFYVE (phosphoinositide kinase, FYVE-type zinc finger containing): 1-phosphatidylinositol 3-phosphate 5-kinase
- SNCAIP (synuclein alpha interacting protein): Synphilin-1
